Long non-coding RNAs play an important regulatory role in tumorigenesis and tumor progression through aerobic glycolysis
Long non-coding RNAs play an important regulatory role in tumorigenesis and tumor progression through aerobic glycolysis. Ni Fan, et al. Front Mol Biosci. 2022;9:941653. PMC9441491, F7

The mechanism of LncRNAs regulate aerobic glycolysis. (A) LncRNAs regulate aerobic glycolysis through pyruvate kinase M2 (PKM2). 1–3. LncRNA-FEZF1-AS1, LncRNA-WFDC21P, Linc01554 regulates STAT3, HIF1α, mTOR pathway respectively, affects the expression of PKM2, regulates aerobic glycolysis. 4. LncRNA-SOX2OT decreases the expression of miR-122-5p, upregulates PKM2, promotes aerobic glycolysis. (B) LncRNAs regulate aerobic glycolysis through Lactate dehydrogenase A (LDHA). 1–2. LncRNA HULC, LncRNA ANRIL elevates FGFR1 and mTOR, respectively, regulates LDHA, enhances aerobic glycolysis. 3.LncRNA RAET1K decreases the expression of miR-100-5P, upregulates the expression of LDHA, promotes aerobic glycolysis. (C) LncRNAs regulate aerobic glycolysis through hexokinase 2 (HK2). 1. LncRNA UCA1 acts as a molecular sponge of miR-143, activates the mTOR pathway, promotes aerobic glycolysis. 5. LncRNA BCAR4 coordinates the Hedgehog signaling pathway, enhances the HK2 and aerobic glycolysis. 2–4. LncRNA PVT1, LncRNA DUXAP8, LncRNA C1QTNF1 acts as a molecular sponge of miR-497, miR-409-3P, miR-484 respectively, promotes the expression of HK2, enhances aerobic glycolysis. (D) LncRNAs regulate aerobic glycolysis through glucose transporter1 (GLUT1). 1,2,4: LncRNA HOTAIR, LncRNA NBR2, LncRNA SLC2A1-AS1 regulates mTOR, AMPK, STAT3 pathway respectively and affects the expression of GLUT1, affects aerobic glycolysis. 3,5: LncRNA RAD51-AS1, LncRNA P23154, acts as a molecular sponge of miR-29b/c-3P, miR-378a-3P respectively, regulates the expression of GLUT1, affects aerobic glycolysis. 6. LncRNA XIAT acts as a molecular sponge of miR-126, activates the PI3K pathway and the expression of GLUT1, promotes aerobic glycolysis.

Possible Homo sapiens genes, matched automatically to the figure's text: WFDC21P, LINC01554, SOX2-OT, STAT3, MTOR, HIF1A, LDHA, HULC, FGFR1, HOTAIR, IH, BCAR4, HK2, MIR378A, SLC2A1, NBR2, IRS1, XIST
